(3S)-hydroxy fatty acyl-CoAs

SwissLipids class SLM:000000725.
Parent class: Fatty acyl-CoAs
Formula: C24H35N7O18P3SR
SMILES: CC(C)(COP([O-])(=O)OP([O-])(=O)OC[C@H]1O[C@H]([C@H](O)[C@@H]1OP([O-])([O-])=O)n1cnc2c(N)ncnc12)[C@@H](O)C(=O)NCCC(=O)NCCSC(=O)C[C@@H](O)[*]
ChEBI: CHEBI:57318
Lipid structures in the class: 9